Schematic of wall teichoic acids shielding cell wall epitopes from opsonins in S
Wall teichoic acids prevent antibody binding to epitopes within the cell wall of Staphylococcus aureus. Samir Gautam, et al. ACS Chem Biol. ;11(1):25-30. PMC5592732, F4

Schematic of wall teichoic acids shielding cell wall epitopes from opsonins in S. aureus. K(FITC)-LPETG incorporated into the cell wall of S. aureus by sortase A is inaccessible to antibodies unless WTAs are depleted by tunicamycin treatment or by deletion of genes in the WTA biosynthetic pathway.

Possible Homo sapiens genes, matched automatically to the figure's text: DCLK1, ADGRL1, CLU, AKR1C4, GZMB, POLR3K
